Pathway figure: Schematic representation of JAK/STAT and MAPK Pathway, blue color indicates the common IL-6 pathway, red indicates the JAK/STAT, Green indicates the MAPK pathway, and Magenta indicates the nucleolar components
Paper: Effect of STAT3 inhibitor in chronic myeloid leukemia associated signaling pathway: a mathematical modeling, simulation and systems biology study. Himansu Kumar, et al. 3 Biotech. 2016 Jun;6(1):40. PMC4729759, F1
Automatic matches of the figure's words to Homo sapiens gene names (unchecked): BRAF, NR0B2, IL6, RAF1, ARAF
